Pathway figure: Extended Metabolic Biosensor Design for Dynamic Pathway Regulation of Cell Factories
Paper: Extended Metabolic Biosensor Design for Dynamic Pathway Regulation of Cell Factories. Yadira Boada, et al. iScience. 2020 Jul 24;23(7):101305. PMC7334618, F2

Caption: Naringenin Pathway, Antithetic Controller and TF-Based Extended Metabolic BiosensorProduction of the naringenin target is proxied by a metabolic circuit through the downstream metabolite kaempferol, which is sensed by the QdoR transcription factor and feeds back to an antithetic controller. The controller is activated upstream by the external AHL inducer, and its actuating signal overdrives the expression of the CHS enzyme in the pathway, in order to compensate for malonyl-CoA depletion.
